4,4'-thiobis(6-tert-butyl-3-cresol)
Rattus norvegicus, Comparative Toxicogenomics Database, MeSH C040020

Effects on cell and tissue processes:
- 4,4'-thiobis(6-tert-butyl-3-cresol) results in increased tissue regeneration, in Kidney Tubules (PMID 28321044)
